MNXR203391: reaction in the MetaNetX namespace

Reaction: a 5-methylcytidine in tRNA (MNXM1091168) + 2-oxoglutarate (MNXM1368744) + O2 (MNXM735438) = CO2 (MNXM13) + a 5-hydroxymethylcytidine in tRNA (MNXM1563474) + succinate (MNXM25)
Not balanced or not checked.
Compounds:
- a 5-methylcytidine in tRNA (MNXM1091168; rheaG:15827)
- 2-oxoglutarate (MNXM1368744; chebi:16810), C5H4O5, charge -2, SMILES O=C([O-])CCC(=O)C(=O)[O-]
- O2 (MNXM735438; chebi:15379), O2, charge 0, SMILES O=O
- CO2 (MNXM13; chebi:16526), CO2, charge 0, SMILES O=C=O
- a 5-hydroxymethylcytidine in tRNA (MNXM1563474; rheaG:19719)
- succinate (MNXM25; chebi:30031), C4H4O4, charge -2, SMILES O=C([O-])CCC(=O)[O-]

The same reaction in each source database:
- Rhea 81607: a 5-methylcytidine in tRNA + 2-oxoglutarate + O2 = a 5-hydroxymethylcytidine in tRNA + succinate + CO2
